Type: protein
Organism: Homo sapiens

Curated causal relations that act on it:
- CDK1 (Cyclin-dependent kinase 1) acts, with unknown effect, on [this protein] by phosphorylation at Ser304 (LSPAFDHsPNKIMTE).
  Evidence (PMID 15030318; Homo sapiens): Our studies identify ser-304 as a major phosphorylation site in human tcptp, and the tc45 variant as a novel mitotic cdk substrate.
- CDK2 (Cyclin-dependent kinase 2) acts, with unknown effect, on [this protein] by phosphorylation at Ser304 (LSPAFDHsPNKIMTE).
  Evidence (PMID 15030318; Homo sapiens): Our studies identify ser-304 as a major phosphorylation site in human tcptp, and the tc45 variant as a novel mitotic cdk substrate.

Regulated entity: PTPN2
Identifier: P17706
Protein name: Tyrosine-protein phosphatase non-receptor type 2